L-glutamate degradation via hydroxyglutarate pathway in Acidaminococcus fermentans (strain ATCC 25085 / DSM 20731 / CCUG 9996 / CIP 106432 / VR4)

Class: Amino-acid degradation

Sub-pathway: crotonoyl-CoA from L-glutamate
Step 3 of 5: Glutaconate CoA-transferase subunit A, gene gctA (Acfer_1819), UniProt Q59111, EC 2.8.3.12
  trans-glutaconate + acetyl-CoA = (2E)-glutaconyl-CoA + acetate [RHEA:23208]
  Location: Cytoplasm
  Function: Catalyzes the transfer of the CoA moiety from acetyl-CoA to (R)-2-hydroxyglutarate and related compounds like glutaconate.
Step 3 of 5: Glutaconate CoA-transferase subunit B, gene gctB (Acfer_1818), UniProt Q59112, EC 2.8.3.12
  trans-glutaconate + acetyl-CoA = (2E)-glutaconyl-CoA + acetate [RHEA:23208]
  Location: Cytoplasm
  Function: Catalyzes the transfer of the CoA moiety from acetyl-CoA to (R)-2-hydroxyglutarate and related compounds like glutaconate.
Step 4 of 5: (R)-2-hydroxyglutaryl-CoA dehydratase, subunit alpha, gene hgdA (Acfer_1815), UniProt P11569, EC 4.2.1.167
  (R)-2-hydroxyglutaryl-CoA = (2E)-glutaconyl-CoA + H2O [RHEA:42448] PMID:3691501, PMID:7398622, PMID:7607244
  Cofactors: [4Fe-4S] cluster, FMN, Mg(2+)
  Regulation: Activated by the HgdC. Reversibly inactivated by oxidants such as 2-nitrophenol, 3-nitrophenol, 4-nitrophenol, 4-nitrobenzoate, carbonyl cyanide 4-(trifluoromethoxy)phenylhydrazone (FCCP) and chloramphenicol. Irreversibly inactivated by oxidants such as hydroxylamine and nitrite.
  Location: Cytoplasm
  Function: Involved in the fermentation of L-glutamate via the hydroxyglutarate pathway (PubMed:3691501). Catalyzes the reversible syn-elimination of water from (R)-2-hydroxyglutaryl-CoA to yield (E)-glutaconyl-CoA (PubMed:3691501, PubMed:7398622, PubMed:7607244). The dehydration mechanism involves a transient one electron reduction of the thioester from (R)-2-hydroxyglutaryl-CoA, generating a ketyl radical (PubMed:7607244). Prior to (E)-glutaconyl-CoA formation, the ketyl radical is subsequently reoxidized by electron transfer back to the HgdA-HgdB complex (CompD) to avoid change in oxidation state of the substrate (PubMed:7607244). The appropriate redox state of dehydratase HgdA-HgdB complex (CompD) is maintained by HgdC (CompA) via hydrolysis of ATP and ATP-dependent electron transfer (PubMed:7607244). Since the electron is recycled, the dehydratase is able to perform several turnovers with only catalytic amounts of ATP and substoichiometric amounts of HgdC (CompA) (PubMed:7607244).
  Evidence for the pathway: curator inference (PMID:3691501)
Step 4 of 5: (R)-2-hydroxyglutaryl-CoA dehydratase, subunit beta, gene hgdB (Acfer_1814), UniProt P11570, EC 4.2.1.167
  (R)-2-hydroxyglutaryl-CoA = (2E)-glutaconyl-CoA + H2O [RHEA:42448] PMID:3691501, PMID:7398622, PMID:7607244
  Cofactors: [4Fe-4S] cluster, FMN, Mg(2+)
  Regulation: Activated by the HgdC. Reversibly inactivated by oxidants such as 2-nitrophenol, 3-nitrophenol, 4-nitrophenol, 4-nitrobenzoate, carbonyl cyanide 4-(trifluoromethoxy)phenylhydrazone (FCCP) and chloramphenicol. Irreversibly inactivated by oxidants such as hydroxylamine and nitrite.
  Location: Cytoplasm
  Evidence for the pathway: curator inference (PMID:3691501)
Step 4 of 5: (R)-2-hydroxyglutaryl-CoA dehydratase activating ATPase, gene hgdC (Acfer_1816), UniProt P11568, EC 3.6.1.-
  ATP + H2O = ADP + phosphate + H(+) [RHEA:13065] PMID:3691501, PMID:7607244
  Cofactors: [4Fe-4S] cluster, Mg(2+)
  Regulation: Inactivated by exposure to air within less than 15 minutes.
  Evidence for the pathway: curator inference (PMID:7607244)
Step 5 of 5: Glutaconyl-CoA decarboxylase subunit alpha, gene gcdA (Acfer_1817), UniProt Q06700, EC 7.2.4.5
  (2E)-glutaconyl-CoA + Na(+)(in) + H(+) = (2E)-butenoyl-CoA + Na(+)(out) + CO2 [RHEA:23972]
  Function: Decarboxylase subunit of the primary sodium pump glutaconyl-CoA decarboxylase (GCD).
Step 5 of 5: Glutaconyl-CoA decarboxylase subunit beta, gene gcdB (Acfer_1834), UniProt Q9ZAA6, EC 7.2.4.5
  (2E)-glutaconyl-CoA + Na(+)(in) + H(+) = (2E)-butenoyl-CoA + Na(+)(out) + CO2 [RHEA:23972]
  Location: Cell membrane; Multi-pass membrane protein
Step 5 of 5: Glutaconyl-CoA decarboxylase subunit gamma, gene gcdC (Acfer_1835), UniProt Q9ZAA7, EC 7.2.4.5
  (2E)-glutaconyl-CoA + Na(+)(in) + H(+) = (2E)-butenoyl-CoA + Na(+)(out) + CO2 [RHEA:23972]
  Cofactors: biotin
Step 5 of 5: Glutaconyl-CoA decarboxylase subunit delta, gene gcdD (Acfer_1836), UniProt Q9ZAA8, EC 7.2.4.5
  (2E)-glutaconyl-CoA + Na(+)(in) + H(+) = (2E)-butenoyl-CoA + Na(+)(out) + CO2 [RHEA:23972]
  Location: Cell membrane; Single-pass membrane protein
